Pathway figure: Contractility or collagen perturbations result in rapid ~1h changes in LMNA, DNA damage, and cell cycle
Paper: Mechanosensing by the lamina protects against nuclear rupture, DNA damage, and cell cycle arrest. Sangkyun Cho, et al. Dev Cell. ;49(6):920-935.e5. PMC6581604, F1
Possible Homo sapiens genes, matched automatically to the figure's text: LMNA, AR, VV, LMNB1, TH, CTRL, H2AX

Caption: (A) Chick hearts from day 4 (E4) beat at 1-2 Hz for up to 5 d. Middle: Aspect ratio (AR) beating strain is arrested by myosin-II inhibition, but recovers with drug washout ± myosin-II activator, OM.(B) Immunoblot of hearts inhibited for varying durations, followed by washout ± OM (8 hearts per lysate).(c) (i) Immunoblot densitometry reveals LMNA decreases in ~45 min upon myosin-II inhibition, but LMNA recovery takes >3h upon washout. MS confirms 1h data with 29 LMNA-specific peptides, and inset shows LMNB1 remains unchanged. (ii) DNA damage γH2AX also decreases, but spikes upon blebb washout (5.5h, light blue). Bar graph of LMNA and γH2AX changes 1h post-washout. Bottom right immunoblot shows MYK treatment for 1.5 h also affects LMNA and γH2AX. One-way ANOVA (Dunnett’s test vs DMSO Ctrl avg of 0.5h,6h): *p<0.05, **<0.01; t-test (vs plateau average of 2, 3, 4.5h time points): #p<0.05. All error bars indicate ±SEM.(D) Electrophoretic Comet assay of DNA damage validates γH2AX quantitation, with γ-irradiation control.(E) Immunoblot of hearts treated with collagenase and/or transglutaminase (TGM) (8 hearts per lysate). Matrix digestion rapidly decreases LMNA and γH2AX, consistent with low stress; cross-linking has opposite and reversible effect by 3h (t-test: *p<0.05; superfluous blot lanes have been removed and indicated by a blank space).(F) (i) Morpholino KD of LMNA (MOLMNA) does not affect beating versus MOCtrl, but (ii) MOLMNA increases DNA damage (γH2AX) and cell cycle inhibitor p21, unless rescued by myosin-II inhibition (i,ii). Two immunoblots (anti-LMNA, p21, β-actin) & (anti-LMNB1, γH2AX, HSP90) display proteins of interest above loading controls. (8 hearts per lysate). One-way ANOVA: *p<0.05, ***<0.001.(G) (i) Representative plot of EdU vs DNA intensity for cell cycle phase (G1 vs S vs G2; or ‘2N’ vs ‘4N’). (ii) Blebb washout increases G2 and 4N cells (vs 2N). n>77 cells per cond.; t-test: **p<0.01.(H)Proposed mechanosensing pathway.
